# Endonuclease
Organism: Homo sapiens
Source: UniProt keyword, keyword

Members (85):
1. 113, AGO2, AGO3, ANG, ANKLE1, ANKZF1, APEX1, APEX2, CPSF3, DCLRE1C, DICER1, DIS3, DNA2, DNASE1, DNASE1L1, DNASE1L2, DNASE1L3, DNASE2, DNASE2B, DROSHA, ELAC1, ELAC2, ENDOD1, ENDOG, ENDOU, ENDOV, ERCC4, ERCC5, ERVK-10, ERVK-11, ERVK-18, ERVK-19, ERVK-25, ERVK-6, ERVK-7, ERVK-8, EXO1, EXOG, FAN1, FEN1, G3BP1, GEN1, HERVK, LACTB2, MRE11, MRPL44, MUS81, NOB1, O00370, PGBD5
2. PIWIL1, PIWIL2, PLD6, PMS2, PPP1R8, PXDNL, RAG1, RBBP8, RNASE1, RNASE2, RNASE3, RNASE4, RNASE6, RNASE7, RNASE8, RNASEH1, RNASEH2A, RNASEK, RNASEL, RNASET2, SETMAR, SLFN11, SLFN13, SLFN14, SLX1B, SMG6, SND1, TATDN3, TSN, YBEY, ZC3H12A, ZC3H12B, ZC3H12C, ZC3H12D, ZRANB3